SUGP1: innate immunity interactions
Curated in InnateDB. Organism: Homo sapiens.

BMI1 physically associates with SUGP1 (physical association). coimmunoprecipitation, epithelial cell, prostate gland, PMID 24457600